UMP biosynthesis via salvage pathway in Saccharolobus islandicus (strain M.16.27) (Sulfolobus islandicus)

Class: Pyrimidine metabolism

Sub-pathway: UMP from uracil
Step 1 of 1: Uracil phosphoribosyltransferase, gene upp (M1627_1982), UniProt C3MZM1, EC 2.4.2.9
  UMP + diphosphate = 5-phospho-alpha-D-ribose 1-diphosphate + uracil [RHEA:13017]
  Cofactors: Mg(2+)
  Regulation: Allosterically activated by GTP.
  Function: Catalyzes the conversion of uracil and 5-phospho-alpha-D-ribose 1-diphosphate (PRPP) to UMP and diphosphate.
  Evidence for the pathway: by sequence model
